Drug Groups (part 1 of 10)
KEGG BRITE hierarchy br08330

Antibacterial:
DG01710 beta-Lactam antibiotic
  DG01713 Penicillin skeleton group
    DG01480 Penicillin
      DG00517 Ampicillin
        D00204 Ampicillin
        D01251 Ampicillin hydrate
        D02119 Ampicillin sodium
        D07570 Ampicillin benzathine
      DG00518 Pivampicillin
        D08396 Pivampicillin
        D02508 Pivampicillin hydrochloride
        D05520 Pivampicillin pamoate
        D05521 Pivampicillin probenate
      DG00519 Carbenicillin
        D07614 Carbenicillin
        D02190 Carbenicillin disodium
        D03387 Carbenicillin potassium
      DG00520 Amoxicillin
        D07452 Amoxicillin
        D00229 Amoxicillin
        D02925 Amoxicillin sodium
      DG00521 Carindacillin
        D07621 Carindacillin
        D01283 Carbenicillin indanyl sodium
      DG00522 Bacampicillin
        D07487 Bacampicillin
        D00927 Bacampicillin hydrochloride
      D04020 Epicillin
      DG00523 Pivmecillinam
        D02889 Pivmecillinam
        D01499 Pivmecillinam hydrochloride
      DG00524 Azlocillin
        D02339 Azlocillin
        D03039 Azlocillin sodium
      DG00525 Mezlocillin
        D05021 Mezlocillin
        D02221 Mezlocillin sodium
        D05022 Mezlocillin sodium
      D02888 Amdinocillin
      DG00526 Piperacillin
        D08380 Piperacillin
        D00466 Piperacillin sodium
        D02251 Piperacillin
      DG00527 Ticarcillin
        D08593 Ticarcillin
        D02241 Ticarcillin disodium
        D06137 Ticarcillin cresyl sodium
        D06138 Ticarcillin monosodium
      DG00528 Metampicillin
        D07234 Metampicillin
        D08191 Metampicillin sodium
      DG00529 Talampicillin
        D08557 Talampicillin
        D02201 Talampicillin hydrochloride
      DG00530 Sulbenicillin
        D08534 Sulbenicillin
        D01489 Sulbenicillin sodium
      DG00531 Temocillin
        D06064 Temocillin
        D08567 Temocillin disodium salt
      DG00532 Hetacillin
        D01074 Hetacillin
        D02203 Hetacillin potassium
      DG00533 Aspoxicillin
        D07469 Aspoxicillin
        D02504 Aspoxicillin hydrate
      DG00534 Benzylpenicillin
        D02336 Benzylpenicillin
        D01053 Penicillin G potassium
        D02157 Penicillin G benzathine
        D02461 Penicillin G procaine
        D05408 Penicillin G sodium
        D07712 Clemizole penicillin
      DG00535 Phenoxymethylpenicillin
        D05411 Penicillin V
        D00497 Penicillin V potassium
        D02405 Penicillin V benzathine
        D02506 Phenoxymethylpenicillin benzathine
        D05413 Penicillin V hydrabamine
        D08360 Phenoxymethylpenicillin calcium
      DG00536 Propicillin
        D08438 Propicillin
        D01649 Propicillin potassium
      DG00537 Azidocillin
        D07235 Azidocillin
        D07484 Azidocillin sodium salt
      DG00538 Pheneticillin
        D08350 Pheneticillin
        D01178 Phenethicillin potassium
      D05406 Penamecillin
      DG00539 Clometocillin
        D07236 Clometocillin
        D07735 Clometocillin potassium
      DG00540 Dicloxacillin
        D02348 Dicloxacillin
        D02137 Dicloxacillin sodium
      DG00541 Cloxacillin
        D07733 Cloxacillin
        D02231 Cloxacillin sodium
        D03571 Cloxacillin benzathine
      D02196 Methicillin sodium
      DG00542 Oxacillin
        D08307 Oxacillin
        D00929 Oxacillin sodium
      DG00543 Flucloxacillin
        D04196 Floxacillin
        D01249 Flucloxacillin sodium
        D07965 Flucloxacillin sodium salt
        D08017 Flucloxacillin magnesium
      DG00544 Nafcillin
        D08242 Nafcillin
        D00928 Nafcillin sodium
      DG00545 Sulbactam
        D08533 Sulbactam
        D02223 Sulbactam sodium
        D03705 Sulbactam benzathine
        D03706 Sulbactam pivoxil
      DG00546 Tazobactam
        D00660 Tazobactam
        D03707 Tazobactam sodium
      DG00547 Sultamicillin
        D05972 Sultamicillin
        D01668 Sultamicillin tosilate hydrate
      DG00443 Carfecillin
        C11752 Carfecillin
        D02199 Carbenicillin phenyl sodium
      DG01432 Lenampicillin
        D08110 Lenampicillin
        D01696 Lenampicillin hydrochloride
      D01214 Tobicillin
      D01334 Cyclacillin
      D02415 Apalcillin sodium
      D04270 Fumoxicillin
      D04719 Levopropylcillin potassium
      D05494 Pirbenicillin sodium
      D05496 Piridicillin sodium
      D05805 Sarmoxicillin
      D05806 Sarpicillin
      D05974 Suncillin sodium
      D06113 Thiphencillin potassium
      D08329 Penethamate hydriodide
    DG01458 Carbapenem
      DG00591 Meropenem
        D08185 Meropenem
        D02222 Meropenem
      DG00592 Ertapenem
        D07908 Ertapenem
        D04049 Ertapenem sodium
      DG00593 Doripenem
        D03895 Doripenem
        D01836 Doripenem hydrate
      D01057 Biapenem
      DG03012 Tebipenem pivoxil
        D09598 Tebipenem pivoxil
        D11421 Tebipenem pivoxil hydrobromide
      DG01212 Imipenem
        D04515 Imipenem
        D00206 Imipenem
      D01048 Panipenem
      D01058 Lenapenem hydrochloride hydrate
      D09022 Tomopenem
      D09658 Razupenem
      D09849 Ritipenem acoxil hydrate
    DG01486 Penem
      DG00594 Faropenem
        D01839 Faropenem sodium hydrate
        D08919 Faropenem medoxomil
      DG01213 Sulopenem
        D05969 Sulopenem
        D09672 Sulopenem etzadroxil
    DG01487 Clavam
      DG01261 Clavulanic acid
        D07711 Clavulanic acid
        D02370 Clavulanate potassium
  DG01714 Cephalosporin skeleton group
    DG01488 Cephem
      DG00548 Cephalexin
        D00263 Cefalexin
        D00906 Cephalexin
        D03438 Cephalexin hydrochloride
      D01075 Cephaloridine
      DG00549 Cefalotin
        D07635 Cefalotin
        D00907 Cephalothin sodium
      DG00550 Cefazolin
        D02299 Cefazolin
        D00905 Cefazolin sodium
        D02226 Cefazolin sodium hydrate
      DG00551 Cefadroxil
        D00257 Cefadroxil
        D02353 Cefadroxil
      D07237 Cefazedone
      DG00552 Cefatrizine
        D02406 Cefatrizine
        D02711 Propylene glycolate cefatrizine
      DG00553 cephapirin
        D07636 Cefapirin
        D00908 Cephapirin sodium
        D07637 Cephapirin benzathine
      D00264 Cephradine
      DG00554 Cefacetrile
        D07629 Cefacetrile
        D01262 Cephacetrile sodium
      DG00555 Cefroxadine
        D01528 Cefroxadine
        D05026 Cefroxadine hydrate
      DG00556 Ceftezole
        D07656 Ceftezole
        D01517 Ceftezole sodium
      DG00557 Cefoxitin
        D02345 Cefoxitin
        D00913 Cefoxitin sodium
      DG00558 Cefuroxime
        D00262 Cefuroxime
        D00914 Cefuroxime axetil
        D00915 Cefuroxime sodium
        D03431 Cefuroxime pivoxetil
      DG00559 Cefamandole
        D02344 Cefamandole
        D00909 Cefamandole nafate
        D02191 Cefamandole sodium
      DG00560 Cefaclor
        D00256 Cefaclor
        D02352 Cefaclor
      DG00561 Cefotetan
        D00260 Cefotetan
        D02228 Cefotetan disodium
      DG00562 Cefonicid
        D07644 Cefonicid
        D00912 Cefonicid sodium
        D03426 Cefonicid monosodium
      DG00563 Cefotiam
        D07648 Cefotiam
        D01415 Cefotiam hexetil hydrochloride
        D01819 Cefotiam hydrochloride
      DG00565 Cefmetazole
        D00910 Cefmetazole
        D00911 Cefmetazole sodium
      DG00566 Cefprozil
        D07651 Cefprozil
        D00261 Cefprozil
      D00259 Ceforanide
      DG00567 Cefminox
        D07642 Cefminox
        D01909 Cefminox sodium hydrate
      DG00568 Cefbuperazone
        D03423 Cefbuperazone
        D01736 Cefbuperazone sodium
      DG00570 Cefotaxime
        D07647 Cefotaxime
        D00919 Cefotaxime sodium
      DG00571 Ceftazidime
        D07654 Ceftazidime
        D00921 Ceftazidime
      DG00572 Cefsulodin
        D07653 Cefsulodin
        D02005 Cefsulodin sodium
      DG00573 Ceftriaxone
        D07659 Ceftriaxone
        D00924 Ceftriaxone sodium
      DG00574 Cefmenoxime
        D07641 Cefmenoxime
        D01739 Cefmenoxime hydrochloride
      DG00576 Ceftizoxime
        D07658 Ceftizoxime
        D00923 Ceftizoxime sodium
        D09793 Ceftizoxime alapivoxil hydrochloride
      DG00577 Cefixime
        D00258 Cefixime
        D07640 Cefixime
      DG00578 Cefodizime
        D07643 Cefodizime
        D01863 Cefodizime sodium
      DG00579 Cefetamet
        D03424 Cefetamet
        D01629 Cefetamet pivoxil hydrochloride
      DG00580 Cefpiramide
        D03428 Cefpiramide
        D01904 Cefpiramide sodium
      DG00581 Cefoperazone
        D07645 Cefoperazone
        D00918 Cefoperazone sodium
      DG00582 Cefpodoxime
        D07650 Cefpodoxime
        D00920 Cefpodoxime proxetil
      DG00583 Ceftibuten
        D00922 Ceftibuten
        D02121 Ceftibuten hydrate
      DG03053 Cefdinir
        D00917 Cefdinir
        D11571 Cefdinir monohydrate
      DG00584 Cefditoren
        D07639 Cefditoren
        D01628 Cefditoren pivoxil
      DG00585 Cefcapene
        D07638 Cefcapene
        D01680 Cefcapene pivoxil hydrochloride hydrate
      DG01208 Cefteram
        D07655 Cefteram
        D01686 Cefteram pivoxil
      DG00586 Cefepime
        D02376 Cefepime
        D01157 Cefepime hydrochloride
      DG00587 Cefpirome
        D07649 Cefpirome
        D01401 Cefpirome sulfate
      DG00588 Cefozopran
        D01052 Cefozopran
        D02233 Cefozopran hydrochloride
      DG01209 Ceftobiprole
        D08885 Ceftobiprole
        D08886 Ceftobiprole medocaril sodium
      D08884 Ceftaroline fosamil
      DG02976 Cefiderocol
        D11302 Cefiderocol
        D11013 Cefiderocol sulfate tosylate
      DG01205 Cefaloglycin
        D01949 Cefaloglycin
        D03439 Cephaloglycin
      DG01206 Cefoselis
        D07646 Cefoselis
        D02232 Cefoselis sulfate
      DG01207 Cefpimizole
        D03427 Cefpimizole
        D01568 Cefpimizole sodium
      DG01210 Ceftolozane
        D10097 Ceftolozane
        D10098 Ceftolozane sulfate
      DG01211 Cefuzonam
        D03432 Cefuzonam
        D01687 Cefuzonam sodium
      DG01433 Cefquinome
        D07652 Cefquinome
        D03429 Cefquinome sulfate
      DG01434 Ceftiofur
        D07657 Ceftiofur
        D01682 Ceftiofur sodium
        D03430 Ceftiofur hydrochloride
      D01054 Cefluprenam
      D01681 Cefovecin sodium
      D01961 Cefmatilen hydrochloride hydrate
      D03421 Cefaparole
      D03422 Cefazaflur sodium
      D03425 Cefetecol
      D07634 Cefalonium
    DG01459 Oxacephem
      DG00569 Flomoxef
        D07963 Flomoxef
        D01473 Flomoxef sodium
      DG00575 Latamoxef
        D08109 Latamoxef
        D02198 Moxalactam disodium
    DG01711 Carbacephem
      DG00564 Loracarbef
        D08143 Loracarbef
        D00916 Loracarbef
  DG01454 Monobactam
    DG00589 Aztreonam
      D00240 Aztreonam
      D06558 Aztreonam lysine
    DG00590 Carumonam
      D07625 Carumonam
      D01560 Carumonam sodium
    DG01263 Oximonam
      D05300 Oximonam
      D05302 Oximonam sodium
    D04328 Gloximonam
    D05492 Pirazmonam sodium
    D06144 Tigemonam dicholine
    D12187 Ancremonam
  DG01812 Sanfetrinem
    D05797 Sanfetrinem cilexetil
    D05798 Sanfetrinem sodium
DG01778 beta-Lactamase sensitive penicillin
  DG00534 Benzylpenicillin
    D02336 Benzylpenicillin
    D01053 Penicillin G potassium
    D02157 Penicillin G benzathine
    D02461 Penicillin G procaine
    D05408 Penicillin G sodium
    D07712 Clemizole penicillin
  DG00535 Phenoxymethylpenicillin
    D05411 Penicillin V
    D00497 Penicillin V potassium
    D02405 Penicillin V benzathine
    D02506 Phenoxymethylpenicillin benzathine
    D05413 Penicillin V hydrabamine
    D08360 Phenoxymethylpenicillin calcium
  DG00536 Propicillin
    D08438 Propicillin
    D01649 Propicillin potassium
  DG00537 Azidocillin
    D07235 Azidocillin
    D07484 Azidocillin sodium salt
  DG00538 Pheneticillin
    D08350 Pheneticillin
    D01178 Phenethicillin potassium
  D05406 Penamecillin
  DG00539 Clometocillin
    D07236 Clometocillin
    D07735 Clometocillin potassium
  D08329 Penethamate hydriodide
DG01779 beta-Lactamase resistant penicillin
  DG00540 Dicloxacillin
    D02348 Dicloxacillin
    D02137 Dicloxacillin sodium
  DG00541 Cloxacillin
    D07733 Cloxacillin
    D02231 Cloxacillin sodium
    D03571 Cloxacillin benzathine
  DG02500 Methicillin
    C07177 Methicillin
    D02196 Methicillin sodium
  DG00542 Oxacillin
    D08307 Oxacillin
    D00929 Oxacillin sodium
  DG00543 Flucloxacillin
    D04196 Floxacillin
    D01249 Flucloxacillin sodium
    D07965 Flucloxacillin sodium salt
    D08017 Flucloxacillin magnesium
  DG00544 Nafcillin
    D08242 Nafcillin
    D00928 Nafcillin sodium
DG01780 Extended spectrum penicillin
  DG00517 Ampicillin
    D00204 Ampicillin
    D01251 Ampicillin hydrate
    D02119 Ampicillin sodium
    D07570 Ampicillin benzathine
  DG00518 Pivampicillin
    D08396 Pivampicillin
    D02508 Pivampicillin hydrochloride
    D05520 Pivampicillin pamoate
    D05521 Pivampicillin probenate
  DG00519 Carbenicillin
    D07614 Carbenicillin
    D02190 Carbenicillin disodium
    D03387 Carbenicillin potassium
  DG00520 Amoxicillin
    D07452 Amoxicillin
    D00229 Amoxicillin
    D02925 Amoxicillin sodium
  DG00521 Carindacillin
    D07621 Carindacillin
    D01283 Carbenicillin indanyl sodium
  DG00522 Bacampicillin
    D07487 Bacampicillin
    D00927 Bacampicillin hydrochloride
  D04020 Epicillin
  DG00523 Pivmecillinam
    D02889 Pivmecillinam
    D01499 Pivmecillinam hydrochloride
  DG00524 Azlocillin
    D02339 Azlocillin
    D03039 Azlocillin sodium
  DG00525 Mezlocillin
    D05021 Mezlocillin
    D02221 Mezlocillin sodium
    D05022 Mezlocillin sodium
  D02888 Amdinocillin
  DG00526 Piperacillin
    D08380 Piperacillin
    D00466 Piperacillin sodium
    D02251 Piperacillin
  DG00527 Ticarcillin
    D08593 Ticarcillin
    D02241 Ticarcillin disodium
    D06137 Ticarcillin cresyl sodium
    D06138 Ticarcillin monosodium
  DG00528 Metampicillin
    D07234 Metampicillin
    D08191 Metampicillin sodium
  DG00529 Talampicillin
    D08557 Talampicillin
    D02201 Talampicillin hydrochloride
  DG00530 Sulbenicillin
    D08534 Sulbenicillin
    D01489 Sulbenicillin sodium
  DG00531 Temocillin
    D06064 Temocillin
    D08567 Temocillin disodium salt
  DG00532 Hetacillin
    D01074 Hetacillin
    D02203 Hetacillin potassium
  DG00533 Aspoxicillin
    D07469 Aspoxicillin
    D02504 Aspoxicillin hydrate
DG01774 First-generation cephalosporin
  DG00548 Cephalexin
    D00263 Cefalexin
    D00906 Cephalexin
    D03438 Cephalexin hydrochloride
  D01075 Cephaloridine
  DG00549 Cefalotin
    D07635 Cefalotin
    D00907 Cephalothin sodium
  DG00550 Cefazolin
    D02299 Cefazolin
    D00905 Cefazolin sodium
    D02226 Cefazolin sodium hydrate
  DG00551 Cefadroxil
    D00257 Cefadroxil
    D02353 Cefadroxil
  D07237 Cefazedone
  DG00552 Cefatrizine
    D02406 Cefatrizine
    D02711 Propylene glycolate cefatrizine
  DG00553 cephapirin
    D07636 Cefapirin
    D00908 Cephapirin sodium
    D07637 Cephapirin benzathine
  D00264 Cephradine
  DG00554 Cefacetrile
    D07629 Cefacetrile
    D01262 Cephacetrile sodium
  DG00555 Cefroxadine
    D01528 Cefroxadine
    D05026 Cefroxadine hydrate
  DG00556 Ceftezole
    D07656 Ceftezole
    D01517 Ceftezole sodium
DG01775 Second-generation cephalosporin
  DG00557 Cefoxitin
    D02345 Cefoxitin
    D00913 Cefoxitin sodium
  DG00558 Cefuroxime
    D00262 Cefuroxime
    D00914 Cefuroxime axetil
    D00915 Cefuroxime sodium
    D03431 Cefuroxime pivoxetil
  DG00559 Cefamandole
    D02344 Cefamandole
    D00909 Cefamandole nafate
    D02191 Cefamandole sodium
  DG00560 Cefaclor
    D00256 Cefaclor
    D02352 Cefaclor
  DG00561 Cefotetan
    D00260 Cefotetan
    D02228 Cefotetan disodium
  DG00562 Cefonicid
    D07644 Cefonicid
    D00912 Cefonicid sodium
    D03426 Cefonicid monosodium
  DG00563 Cefotiam
    D07648 Cefotiam
    D01415 Cefotiam hexetil hydrochloride
    D01819 Cefotiam hydrochloride
  DG00564 Loracarbef
    D08143 Loracarbef
    D00916 Loracarbef
  DG00565 Cefmetazole
    D00910 Cefmetazole
    D00911 Cefmetazole sodium
  DG00566 Cefprozil
    D07651 Cefprozil
    D00261 Cefprozil
  D00259 Ceforanide
  DG00567 Cefminox
    D07642 Cefminox
    D01909 Cefminox sodium hydrate
  DG00568 Cefbuperazone
    D03423 Cefbuperazone
    D01736 Cefbuperazone sodium
  DG00569 Flomoxef
    D07963 Flomoxef
    D01473 Flomoxef sodium
DG01776 Third-generation cephalosporin
  DG00570 Cefotaxime
    D07647 Cefotaxime
    D00919 Cefotaxime sodium
  DG00571 Ceftazidime
    D07654 Ceftazidime
    D00921 Ceftazidime
  DG00572 Cefsulodin
    D07653 Cefsulodin
    D02005 Cefsulodin sodium
  DG00573 Ceftriaxone
    D07659 Ceftriaxone
    D00924 Ceftriaxone sodium
  DG00574 Cefmenoxime
    D07641 Cefmenoxime
    D01739 Cefmenoxime hydrochloride
  DG00575 Latamoxef
    D08109 Latamoxef
    D02198 Moxalactam disodium
  DG00576 Ceftizoxime
    D07658 Ceftizoxime
    D00923 Ceftizoxime sodium
    D09793 Ceftizoxime alapivoxil hydrochloride
  DG00577 Cefixime
    D00258 Cefixime
    D07640 Cefixime
  DG00578 Cefodizime
    D07643 Cefodizime
    D01863 Cefodizime sodium
  DG00579 Cefetamet
    D03424 Cefetamet
    D01629 Cefetamet pivoxil hydrochloride
  DG00580 Cefpiramide
    D03428 Cefpiramide
    D01904 Cefpiramide sodium
  DG00581 Cefoperazone
    D07645 Cefoperazone
    D00918 Cefoperazone sodium
  DG00582 Cefpodoxime
    D07650 Cefpodoxime
    D00920 Cefpodoxime proxetil
  DG00583 Ceftibuten
    D00922 Ceftibuten
    D02121 Ceftibuten hydrate
  DG03053 Cefdinir
    D00917 Cefdinir
    D11571 Cefdinir monohydrate
  DG00584 Cefditoren
    D07639 Cefditoren
    D01628 Cefditoren pivoxil
  DG00585 Cefcapene
    D07638 Cefcapene
    D01680 Cefcapene pivoxil hydrochloride hydrate
DG01777 Fourth-generation cephalosporin
  DG00586 Cefepime
    D02376 Cefepime
    D01157 Cefepime hydrochloride
  DG00587 Cefpirome
    D07649 Cefpirome
    D01401 Cefpirome sulfate
  DG00588 Cefozopran
    D01052 Cefozopran
    D02233 Cefozopran hydrochloride
DG01804 Oxyimino beta-lactam
  DG00558 Cefuroxime
    D00262 Cefuroxime
    D00914 Cefuroxime axetil
    D00915 Cefuroxime sodium
    D03431 Cefuroxime pivoxetil
  DG00570 Cefotaxime
    D07647 Cefotaxime
    D00919 Cefotaxime sodium
  DG00571 Ceftazidime
    D07654 Ceftazidime
    D00921 Ceftazidime
  DG00573 Ceftriaxone
    D07659 Ceftriaxone
    D00924 Ceftriaxone sodium
  DG00574 Cefmenoxime
    D07641 Cefmenoxime
    D01739 Cefmenoxime hydrochloride
  DG00576 Ceftizoxime
    D07658 Ceftizoxime
    D00923 Ceftizoxime sodium
    D09793 Ceftizoxime alapivoxil hydrochloride
  DG00577 Cefixime
    D00258 Cefixime
    D07640 Cefixime
  DG00578 Cefodizime
    D07643 Cefodizime
    D01863 Cefodizime sodium
  DG00579 Cefetamet
    D03424 Cefetamet
    D01629 Cefetamet pivoxil hydrochloride
  DG00582 Cefpodoxime
    D07650 Cefpodoxime
    D00920 Cefpodoxime proxetil
  DG03053 Cefdinir
    D00917 Cefdinir
    D11571 Cefdinir monohydrate
  DG00584 Cefditoren
    D07639 Cefditoren
    D01628 Cefditoren pivoxil
  DG01208 Cefteram
    D07655 Cefteram
    D01686 Cefteram pivoxil
  DG00586 Cefepime
    D02376 Cefepime
    D01157 Cefepime hydrochloride
  DG00587 Cefpirome
    D07649 Cefpirome
    D01401 Cefpirome sulfate
  DG00588 Cefozopran
    D01052 Cefozopran
    D02233 Cefozopran hydrochloride
  DG00589 Aztreonam
    D00240 Aztreonam
    D06558 Aztreonam lysine
  DG00590 Carumonam
    D07625 Carumonam
    D01560 Carumonam sodium
  DG01209 Ceftobiprole
    D08885 Ceftobiprole
    D08886 Ceftobiprole medocaril sodium
  D08884 Ceftaroline fosamil
  DG01206 Cefoselis
    D07646 Cefoselis
    D02232 Cefoselis sulfate
  DG01210 Ceftolozane
    D10097 Ceftolozane
    D10098 Ceftolozane sulfate
  DG01211 Cefuzonam
    D03432 Cefuzonam
    D01687 Cefuzonam sodium
  DG01263 Oximonam
    D05300 Oximonam
    D05302 Oximonam sodium
  DG01433 Cefquinome
    D07652 Cefquinome
    D03429 Cefquinome sulfate
  DG01434 Ceftiofur
    D07657 Ceftiofur
    D01682 Ceftiofur sodium
    D03430 Ceftiofur hydrochloride
  D01054 Cefluprenam
  D01681 Cefovecin sodium
  D01961 Cefmatilen hydrochloride hydrate
  D03425 Cefetecol
  D04328 Gloximonam
  D05492 Pirazmonam sodium
  D06144 Tigemonam dicholine
DG01479 beta-Lactamase inhibitor
  DG00545 Sulbactam
    D08533 Sulbactam
    D02223 Sulbactam sodium
    D03705 Sulbactam benzathine
    D03706 Sulbactam pivoxil
  DG00546 Tazobactam
    D00660 Tazobactam
    D03707 Tazobactam sodium
  DG00547 Sultamicillin
    D05972 Sultamicillin
    D01668 Sultamicillin tosilate hydrate
  DG01261 Clavulanic acid
    D07711 Clavulanic acid
    D02370 Clavulanate potassium
  DG03057 Durlobactam
    D11591 Durlobactam
    D11592 Durlobactam sodium
  DG03088 Taniborbactam
    D11718 Taniborbactam
    D11719 Taniborbactam hydrochloride
  DG03242 Avibactam
    D10340 Avibactam sodium
    D12447 Avibactam tomilopil
  DG03246 Ledaborbactam
    D12471 Ledaborbactam
    D12472 Ledaborbactam etzadroxil
  DG03323 Xeruborbactam
    D12959 Xeruborbactam
    D12960 Xeruborbactam sodium
  DG03382 Zidebactam
    D13311 Zidebactam
    D13312 Zidebactam dihydrate
  D10726 Relebactam
  D10998 Vaborbactam
  D11329 Nacubactam
  D12817 Enmetazobactam
DG01580 Glycopeptide antibiotic
  DG00086 Vancomycin
    D00212 Vancomycin
    D00926 Vancomycin hydrochloride
  D02142 Teicoplanin
  D06057 Telavancin hydrochloride
  D03640 Dalbavancin
  DG00632 Oritavancin
    C12034 Chlorobiphenyl-chloroeremomycin
    D05271 Oritavancin diphosphate
  D02782 Actaplanin
  D03016 Avoparcin
  D05696 Ramoplanin
DG01447 Aminoglycoside antibiotic
  DG00082 Streptomycin
    D08531 Streptomycin
    D01350 Streptomycin sulfate
  D07432 Streptoduocin
  DG00608 Tobramycin
    D00063 Tobramycin
    D02542 Tobramycin sulfate
  DG00401 Gentamicin
    D08013 Gentamicin
    D01063 Gentamicin sulfate
  DG00085 Kanamycin
    C00304 Kanamycin
    D00866 Kanamycin sulfate
    D03262 Kanamycin sulfate
  DG00003 Neomycin
    D08260 Neomycin
    D01618 Neomycin sulfate
    D05141 Neomycin palmitate
    D05142 Neomycin undecylenate
  DG00403 Amikacin
    D02543 Amikacin
    D00865 Amikacin sulfate
  DG00609 Netilmicin
    D08268 Netilmicin
    D00867 Netilmicin sulfate
  DG00610 Sisomicin
    D02544 Sisomicin
    D02181 Sisomicin sulfate
  DG00611 Dibekacin
    D07811 Dibekacin
    D01753 Dibekacin sulfate
  DG00612 Ribostamycin
    D08478 Ribostamycin
    D02209 Ribostamycin sulfate
  DG00613 Isepamicin
    D02545 Isepamicin
    D01826 Isepamicin sulfate
  DG00614 Arbekacin
    D07462 Arbekacin
    D01523 Arbekacin sulfate
  DG00615 Bekanamycin
    D07497 Bekanamycin
    D01868 Bekanamycin sulfate
  DG01833 Plazomicin
    D10151 Plazomicin
    D10655 Plazomicin sulfate
  DG00634 Spectinomycin
    D08526 Spectinomycin
    D00869 Spectinomycin hydrochloride
  DG00084 Paromomycin
    D07467 Paromomycin
    D00868 Paromomycin sulfate
  DG01446 Framycetin
    D05140 Framycetin
    D07994 Framycetin sulfate
  DG01122 Dihydrostreptomycin
    D07840 Dihydrostreptomycin
    D02512 Dihydrostreptomycin sulfate
  DG01123 Micronomicin
    D08219 Micronomicin
    D01821 Micronomicin sulfate
  DG01200 Astromicin
    D07470 Astromicin
    D01881 Astromicin sulfate
  D02322 Apramycin
  D03104 Betamicin sulfate
  D03190 Butikacin
  D05128 Nebramycin
  D05425 Pentisomicin
  D05629 Propikacin
  D06254 Trospectomycin sulfate
DG01197 Tetracycline antibiotic
  DG00396 Demeclocycline
    D03680 Demeclocycline
    D00290 Demeclocycline hydrochloride
  DG00008 Doxycycline
    D07876 Doxycycline
    D00307 Doxycycline
    D02129 Doxycycline hyclate
    D03903 Doxycycline calcium
    D03904 Doxycycline fosfatex
    D07877 Doxycycline hydrochloride
  DG00007 Chlortetracycline
    D07689 Chlortetracycline
    D02255 Chlortetracycline hydrochloride
    D03477 Chlortetracycline bisulfate
  D06884 Lymecycline
  DG00514 Metacycline
    D04972 Methacycline
    D00849 Methacycline hydrochloride
  DG00397 Oxytetracycline
    C06624 Oxytetracycline
    D00205 Oxytetracycline
    D01596 Oxytetracycline hydrochloride
    D05322 Oxytetracycline calcium
  DG00005 Tetracycline
    D00201 Tetracycline
    D02122 Tetracycline hydrochloride
    D06098 Tetracycline metaphosphate
  DG00009 Minocycline
    D05045 Minocycline
    D00850 Minocycline hydrochloride
  DG00515 Rolitetracycline
    D02282 Rolitetracycline
    D01486 Rolitetracycline nitrate
  D06885 Clomocycline
  D01079 Tigecycline
  DG01198 Omadacycline
    D09647 Omadacycline
    D09940 Omadacycline tosylate
  DG01199 Eravacycline
    D10369 Eravacycline
    D10421 Eravacycline dihydrochloride
  DG01848 Sarecycline
    D10666 Sarecycline
    D10667 Sarecycline hydrochloride
  DG00437 Meclocycline
    D02476 Meclocycline
    D02477 Meclocycline sulfosalicylate
  D02899 Amicycline
  D03451 Cetocycline hydrochloride
  D03681 Demecycline
  D04030 Epitetracycline hydrochloride
  D05184 Nitrocycline
  D05796 Sancycline
DG01551 Macrolide antibiotic
  DG01874 14-membered ring macrolide antibiotic
    DG00436 Erythromycin
      D00140 Erythromycin
      D00851 Erythromycin estolate
      D01361 Erythromycin ethylsuccinate
      D02009 Erythromycin lactobionate
      D02184 Erythromycin stearate
      D02523 Erythromycin acistrate
      D02524 Erythromycin gluceptate
      D02525 Erythromycin propionate
      D03098 Berythromycin
      D04054 Erythromycin salnacedin
      D07909 Erythromycin thiocyanate
      D07910 Erythromycin stinoprate
    DG00603 Oleandomycin
      C01946 Oleandomycin
      D02186 Oleandomycin phosphate
    D01710 Roxithromycin
    D01322 Troleandomycin
    DG00605 Clarithromycin
      D00276 Clarithromycin
      D07710 Clarithromycin lactobionate
    D03865 Dirithromycin
    D07242 Flurithromycin
    D04725 Lexithromycin
    D04896 Megalomicin potassium phosphate
  DG01875 15-Membered ring macrolide antibiotic
    DG00606 Azithromycin
      D07486 Azithromycin
      D02134 Azithromycin hydrate
      D06390 Azithromycin
    D06258 Tulathromycin
    D06598 Gamithromycin
  DG01876 16-Membered ring macrolide antibiotic
    DG00602 Spiramycin
      D05908 Spiramycin
      D02420 Acetylspiramycin
      D08527 Spiramycin adipate
      D08528 Spiramycin embonate
    DG01903 Midecamycin
      D01339 Midecamycin
      D01636 Midecamycin acetate
    DG00604 Josamycin
      D01235 Josamycin
      D05351 Josamycin propionate
    D01897 Rokitamycin
    DG01203 Kitasamycin
      D02000 Kitasamycin tartrate
      D01614 Acetylkitasamycin
      D02269 Kitasamycin
    DG01435 Tilmicosin
      D02492 Tilmicosin
      D02493 Tilmicosin phosphate
    DG01436 Tylosin
      D02490 Tylosin
      D09809 Tylosin acetate isovalerte
      D10033 Tylosin tartrate
    DG01513 Rosaramicin
      D05757 Rosaramicin
      D05758 Rosaramicin butyrate
      D05760 Rosaramicin sodium phosphate
      D05759 Rosaramicin propionate
      D05761 Rosaramicin stearate
    DG02442 Tylvalosin
      D10032 Tylvalosin
      D10034 Tylvalosin tartrate
    D05153 Neutramycin
    D05713 Relomycin
    D05717 Repromicin
    D10492 Tildipirosin
  D01078 Telithromycin
  D09394 Fidaxomicin
  D13243 Nafithromycin
  D05811 Sedecamycin
  D09642 Modithromycin
DG01578 Lincosamide antibiotic
  DG00435 Clindamycin
    D00277 Clindamycin
    D01073 Clindamycin phosphate
    D01990 Clindamycin palmitate hydrochloride
    D02132 Clindamycin hydrochloride
    D10531 Clindamycin phosphate hydrate
  DG00607 Lincomycin
    D00223 Lincomycin
    D02346 Lincomycin hydrochloride hydrate
  DG01577 Pirlimycin
    D08391 Pirlimycin
    D05501 Pirlimycin hydrochloride
  D05049 Mirincamycin hydrochloride
DG01576 Amphenicol type antibacterial
  DG00399 Chloramphenicol
    D00104 Chloramphenicol
    D01072 Chloramphenicol palmitate
    D02185 Chloramphenicol sodium succinate
    D07674 Chloramphenicol stearate
    D07675 Chloramphenicol succinate
    D03461 Chloramphenicol pantothenate complex
  DG00516 Thiamphenicol
    D01407 Thiamphenicol
    D08582 Thiamphenicol glycinate acetylcysteinate
    D08583 Thiamphenicol aminoacetate hydrochloride
  D07411 Azidamfenicol
  D03452 Cetophenicol
  D04194 Florfenicol
  D05687 Racephenicol
DG01813 Pleuromutilin
  D05720 Retapamulin
  DG03066 Lefamulin
    D11631 Lefamulin
    D11632 Lefamulin acetate
  DG01437 Tiamulin
    D06127 Tiamulin
    D06128 Tiamulin fumarate
  DG01438 Valnemulin
    D08665 Valnemulin
    D08666 Valnemulin hydrochloride
DG01789 Oxazolidinone antibiotic
  D00947 Linezolid
  DG01442 Tedizolid
    D09685 Tedizolid
    D09686 Tedizolid phosphate
  DG01441 Radezolid
    D09369 Radezolid
    D09370 Radezolid hydrochloride
  DG02969 Contezolid
    D11297 Contezolid
    D11298 Contezolid acefosamil
  D04017 Eperezolid
  D10167 Sutezolid
  D11207 Cadazolid
DG01787 Sulfonamide antibacterial
  DG01784 Short-acting sulfonamide
    D01526 Sulfisomidine
    D00870 Sulfamethizole
    DG00597 Sulfadimidine
      D02436 Sulfamethazine
      D08539 Sulfadimidine sodium
    D02434 Sulfapyridine
    DG00598 Sulfafurazole
      D00450 Sulfisoxazole
      D05956 Sulfisoxazole acetyl
      D05957 Sulfisoxazole diolamine
    D08543 Sulfanilamide
    D01047 Sulfathiazole
    D07239 Sulfathiourea
    D02440 Phthalylsulfathiazole
    D02437 Sulfaguanidine
    DG00088 Succinylsulfathiazole
      D07060 Succinylsulfathiazole
      D02447 Succinylsulfathiazole
    DG01124 Sulfacetamide
      D05947 Sulfacetamide
      D00871 Sulfacetamide sodium
  DG01785 Intermediate-acting sulfonamide
    DG02848 Sulfamethoxazole
      D00447 Sulfamethoxazole
      D01601 Acetylsulfamethoxazole
    DG00599 Sulfadiazine
      D00587 Sulfadiazine
      D05949 Sulfadiazine sodium
      D00433 Sulfadiazine, silver
    D02516 Sulfamoxole
  DG01786 Long-acting sulfonamide
    DG00600 Sulfadimethoxine
      D01142 Sulfadimethoxine
      D08538 Sulfadimethoxine sodium
    D01216 Sulfalene
    D02450 Sulfametomidine
    D02517 Sulfameter
    DG00601 Sulfamethoxypyridazine
      D02439 Sulfamethoxypyridazine
      D08540 Sulfamethoxypyridazine sodium salt
    D07240 Sulfaperin
    D02435 Sulfamerazine
    D01954 Sulfaphenazole
    D07241 Sulfamazone
    DG01204 Sulfamonomethoxine
      D01141 Sulfamonomethoxine
      D02001 Sulfamonomethoxine sodium
      D05023 Sulfamonomethoxine hydrate
    D00580 Sulfadoxine
  DG00404 Mafenide
    D02351 Mafenide
    D01166 Mafenide acetate
    D04815 Homosulfamine
  D01127 Sulfatolamide
  D07412 Sulfadicramide
  D02438 Xyloylsulfamine
  D08542 Sulfamidochrysoidine
DG01581 Trimethoprim antibacterial
  DG00595 Trimethoprim
    D00145 Trimethoprim
    D06236 Trimethoprim sulfate
    D08644 Trimethoprim lactate
    D11085 Trimethoprim hydrochloride
  D07238 Brodimoprim
  DG00596 Iclaprim
    D08337 Iclaprim
    D08563 Iclaprim mesylate
  D05005 Metioprim
  D05273 Ormetoprim
  D06097 Tetroxoprim
DG01550 Quinolone
  DG01549 Fluoroquinolone
    DG00616 Ofloxacin
      D00453 Ofloxacin
      D08291 Ofloxacin hydrochloride
    DG00617 Ciprofloxacin
      D00186 Ciprofloxacin
      D02216 Ciprofloxacin hydrochloride
      D07702 Ciprofloxacin lactate
      D10822 Ciprofloxacin hydrate
    DG00618 Pefloxacin
      D02306 Pefloxacin
      D02307 Pefloxacin mesylate
    DG00619 Enoxacin
      D00310 Enoxacin
      D05461 Enoxacin hydrate
    D02469 Temafloxacin hydrochloride
    DG00620 Norfloxacin
      D00210 Norfloxacin
      D08287 Norfloxacin nicotinate
    DG00621 Lomefloxacin
      D02318 Lomefloxacin
      D00873 Lomefloxacin hydrochloride
      D02541 Lomefloxacin mesylate
    D01716 Fleroxacin
    D00590 Sparfloxacin
    DG00622 Rufloxacin
      D02474 Rufloxacin
      D08496 Rufloxacin hydrochloride
    DG00623 Grepafloxacin
      C11368 Grepafloxacin
      D02178 Grepafloxacin hydrochloride
    DG00624 Levofloxacin
      D08120 Levofloxacin
      D00588 Levofloxacin
    DG00625 Trovafloxacin
      D08654 Trovafloxacin
      D02123 Trovafloxacin mesylate
    DG00626 Moxifloxacin
      D08237 Moxifloxacin
      D00874 Moxifloxacin hydrochloride
      D11618 Moxifloxacin hydrochloride monohydrate
    DG00627 Gemifloxacin
      D08012 Gemifloxacin
      D02471 Gemifloxacin mesylate
    DG00628 Gatifloxacin
      D08011 Gatifloxacin
      D00589 Gatifloxacin
    D01144 Prulifloxacin
    DG00629 Pazufloxacin
      D01153 Pazufloxacin
      D05382 Pazufloxacin mesilate
    D02540 Garenoxacin mesylate
    D02475 Sitafloxacin
    DG01217 Tosufloxacin
      D02317 Tosufloxacin
      D01996 Tosufloxacin tosylate hydrate
    DG01215 Delafloxacin
      D09330 Delafloxacin
      D09331 Delafloxacin meglumine
    D11933 Levonadifloxacin
    D10772 Lascufloxacin hydrochloride
    D01147 Nadifloxacin
    D08872 Besifloxacin hydrochloride
    DG01214 Alatrofloxacin
      D07562 Alatrofloxacin
      D02470 Alatrofloxacin mesylate
    DG01216 Sarafloxacin
      D08506 Sarafloxacin
      D05802 Sarafloxacin hydrochloride
    DG01226 Amifloxacin
      D02902 Amifloxacin
      D02903 Amifloxacin mesylate
    DG01227 Danofloxacin
      D07774 Danofloxacin
      D03646 Danofloxacin mesylate
      D11101 Danofloxacin mesilate hydrate
    DG01228 Difloxacin
      D07828 Difloxacin
      D03810 Difloxacin hydrochloride
    DG01626 Acorafloxacin
      D10435 Acorafloxacin
      D10544 Acorafloxacin hydrochloride
    D02473 Enrofloxacin
    D08156 Marbofloxacin
    D08299 Orbifloxacin
    D10575 Finafloxacin
    D02463 Balofloxacin hydrate
    D02539 Clinafloxacin hydrochloride
    D03118 Binfloxacin
    D04485 Ibafloxacin
    D05605 Premafloxacin
    D09782 Cadrofloxacin hydrochloride
    D09840 Olamufloxacin mesilate
  D02305 Rosoxacin
  DG00630 Nalidixic acid
    D00183 Nalidixic acid
    D05110 Nalidixate sodium
  D01431 Piromidic acid
  DG00631 Pipemidic acid
    D08379 Pipemidic acid
    D01531 Pipemidic acid hydrate
  D02301 Oxolinic acid
  D00872 Cinoxacin
  D02302 Flumequine
  D09544 Ozenoxacin
  D02303 Miloxacin
  D02467 Droxacin sodium
  D02468 Tioxacin
DG01579 Polypeptide antibiotic
  DG00087 Colistin
    D07746 Colistin
    D02049 Colistimethate sodium
    D02138 Colistin sulfate
  DG00083 Polymyxin B
    D08401 Polymyxin B
    D01066 Polymyxin B sulfate
  DG00400 Bacitracin
    D00128 Bacitracin
    D03047 Bacitracin methylenedisalicylate
    D03048 Bacitracin zinc
  D02927 Amphomycin
  D09788 Enramycin hydrochloride
  D10380 Surotomycin
DG01553 5-Nitrofuran antibacterial
  DG01552 Hydantoin type nitrofuran
    D00439 Nitrofurantoin
    D07243 Nifurtoinol
    D07998 Furazidin
  D00862 Nitrofurazone
  D07111 Nifuroxazide
  D07251 Nifurzide
  D01050 Nifuratel
  D00830 Furazolidone
  DG01530 Furazolium
    D04274 Furazolium chloride
    D04275 Furazolium tartrate
  D02510 Furaltadone
  D02511 Furalazine (prop.INN)
  D02513 Nifurpirinol
  D02514 Nifuradene
  D02538 Sodium nifurstyrenate
  D04714 Levofuraltadone
  D05159 Nifuraldezone
  D05160 Nifuratrone
  D05161 Nifurdazil
  D05162 Nifurimide
  D05164 Nifurquinazol
  D05167 Nifurthiazole
DG01966 Antitubercular
  DG01598 Rifamycin antibiotic
    DG00639 Rifampicin
      D00211 Rifampin
      D08479 Rifampicin sodium
    DG00640 Rifamycin
      D02549 Rifamycin
      D08480 Rifamycin sodium
    D00424 Rifabutin
    D00879 Rifapentine
    D02554 Rifaximin
    D02550 Rifalazil
    D02551 Rifametane
    D02552 Rifamexil
    D02553 Rifamide
  DG01788 Thiocarbamide derivative
    D01195 Prothionamide
    D07246 Tiocarlide
    D00591 Ethionamide
    D08584 Thioacetazone
  DG02009 Pyrazinamide derivative
    D00144 Pyrazinamide
    D07248 Morinamide
  DG00638 Aminosalicylic acid
    D00162 Aminosalicylic acid
    D00875 Aminosalicylate sodium
    D05460 Phenyl aminosalicylate
  DG01873 Para-aminosalicylate
    D03368 Calcium para-aminosalicylate
    D01643 Aluminoparaaminosalicylate calcium hydrate
  D00877 Cycloserine
  DG01219 Enviomycin
    D07897 Enviomycin
    D03278 Enviomycin sulfate
  DG00641 Capreomycin
    D07607 Capreomycin
    D00135 Capreomycin sulfate
  DG00642 Isoniazid
    D00346 Isoniazid
    D01501 Isoniazid calcium pyruvinate
    D02002 Isoniazid sodium methanesulfonate hydrate
    D09773 Isoniazid glucuronate sodium
  DG00643 Ethambutol
    D07925 Ethambutol
    D00878 Ethambutol hydrochloride
  D07247 Terizidone
  DG00644 Bedaquiline
    D09872 Bedaquiline
    D09873 Bedaquiline fumarate
  D09785 Delamanid
  D10722 Pretomanid
  DG00082 Streptomycin
    D08531 Streptomycin
    D01350 Streptomycin sulfate
  DG00085 Kanamycin
    C00304 Kanamycin
    D00866 Kanamycin sulfate
    D03262 Kanamycin sulfate
  DG00624 Levofloxacin
    D08120 Levofloxacin
    D00588 Levofloxacin

Antiviral:
DG01890 Nucleoside reverse transcriptase inhibitor (NRTI)
  DG03346 Zidovudine type antiviral
    D00413 Zidovudine
    D00445 Stavudine
    D00353 Lamivudine
    D06675 Telbivudine
    D03537 Clevudine
    D07249 Brivudine
    D07507 Zidovudine and lamivudine
    D01734 Sorivudine
    D02830 Alovudine
    D07899 Epervudine
    D10550 Censavudine
  D00296 Didanosine
  D00412 Zalcitabine
  DG00660 Abacavir
    D07057 Abacavir
    D00891 Abacavir sulfate
    D02734 Abacavir succinate
  DG01223 Tenofovir
    D06074 Tenofovir
    D01982 Tenofovir disoproxil fumarate
    D10834 Tenofovir disoproxil phosphate
    D11391 Tenofovir disoproxil maleate
    D10428 Tenofovir alafenamide
    D10605 Tenofovir alafenamide fumarate
    D13304 Tenofovir alafenamide monofumarate
  DG01224 Adefovir
    D02768 Adefovir
    D01655 Adefovir dipivoxil
  D01199 Emtricitabine
  DG00661 Entecavir
    D07896 Entecavir
    D04008 Entecavir
  D06580 Dexelvucitabine
  D02890 Amdoxovir
  D03981 Elvucitabine
  D04759 Lodenosine
  D08775 Abacavir sulfate and lamivudine
  D02297 Emtricitabine and tenofovir disoproxil
  D10835 Emtricitabine and tenofovir alafenamide
DG01889 Non-nucleoside reverse transcriptase inhibitor (NNRTI)
  D00435 Nevirapine
  DG00662 Delavirdine
    D07782 Delavirdine
    D00895 Delavirdine mesylate
  D00896 Efavirenz
  D04112 Etravirine
  DG00663 Rilpivirine
    D09720 Rilpivirine
    D09958 Rilpivirine hydrochloride
  D10624 Doravirine
  D13018 Elsulfavirine
  D11246 Dapivirine
  D01055 Emivirine
  D03001 Atevirdine mesylate
  D03371 Capravirine
  D04786 Loviride
  D09634 Lersivirine
  D09906 Fosdevirine
DG01440 Arabinofuranosyl type antiviral
  DG00645 Vidarabine
    D06298 Vidarabine
    D00406 Vidarabine
    D06299 Vidarabine phosphate
    D06300 Vidarabine sodium phosphate
  D00412 Zalcitabine
  D01199 Emtricitabine
  D00423 Ribavirin
  D07200 Ibacitabine
  D03981 Elvucitabine
  D04180 Fiacitabine
  D06196 Torcitabine
  D06278 Valtorcitabine dihydrochloride
  D06580 Dexelvucitabine
  D06651 Taribavirin hydrochloride
  D09028 Valopicitabine dihydrochloride
  D10477 Mericitabine
DG03107 Anti-HIV agent
  DG01656 HIV reverse transcriptase inhibitor
    D00413 Zidovudine
    D00296 Didanosine
    D00412 Zalcitabine
    D00445 Stavudine
    D00353 Lamivudine
    DG00660 Abacavir
      D07057 Abacavir
      D00891 Abacavir sulfate
      D02734 Abacavir succinate
    DG01223 Tenofovir
      D06074 Tenofovir
      D01982 Tenofovir disoproxil fumarate
      D10834 Tenofovir disoproxil phosphate
      D11391 Tenofovir disoproxil maleate
      D10428 Tenofovir alafenamide
      D10605 Tenofovir alafenamide fumarate
      D13304 Tenofovir alafenamide monofumarate
    D01199 Emtricitabine
    D00435 Nevirapine
    DG00662 Delavirdine
      D07782 Delavirdine
      D00895 Delavirdine mesylate
    D00896 Efavirenz
    D04112 Etravirine
    DG00663 Rilpivirine
      D09720 Rilpivirine
      D09958 Rilpivirine hydrochloride
    D10624 Doravirine
    D13018 Elsulfavirine
    D11246 Dapivirine
    D01055 Emivirine
    D02890 Amdoxovir
    D03981 Elvucitabine
    D04786 Loviride
    D06580 Dexelvucitabine
    D03001 Atevirdine mesylate
    D03371 Capravirine
    D09634 Lersivirine
    D09906 Fosdevirine
    D13189 Alimatravir
  DG01647 HIV protease inhibitor
    DG00653 Saquinavir
      D00429 Saquinavir
      D01160 Saquinavir mesylate
    DG00654 Indinavir
      C07051 Indinavir
      D03833 Indinavir
      D00897 Indinavir sulfate
      D02861 Indinavir sulfate ethanolate
    D00427 Ritonavir
    DG00655 Nelfinavir
      D08259 Nelfinavir
      D00899 Nelfinavir mesylate
    D00894 Amprenavir
    DG00656 Fosamprenavir
      D02497 Fosamprenavir
      D02867 Fosamprenavir calcium hydrate
      D03835 Fosamprenavir calcium
      D03837 Fosamprenavir sodium
    DG00657 Atazanavir
      D07471 Atazanavir
      D01276 Atazanavir sulfate
    DG00658 Tipranavir
      D08605 Tipranavir
      D03843 Tipranavir disodium
    DG00659 Darunavir
      D03656 Darunavir
      D06478 Darunavir ethanolate
      D12637 Darunavir hydrate
      D12752 Darunavir propylene glycolate
    D02498 Lopinavir and ritonavir
    D01425 Lopinavir
    D03253 Brecanavir
    D03839 Droxinavir hydrochloride
    D03840 Palinavir
    D03842 Telinavir
    D05538 Mozenavir
  DG03135 HIV integrase inhibitor
    DG00666 Raltegravir
      D06676 Raltegravir
      D07133 Raltegravir potassium
    D06677 Elvitegravir
    DG00667 Dolutegravir
      D10066 Dolutegravir
      D10113 Dolutegravir sodium
    DG01628 Cabotegravir
      D10548 Cabotegravir
      D10549 Cabotegravir sodium
